Relations of Homo sapiens SOX11 in Comparative Toxicogenomics Database, through Pathway Commons
Gene-to-gene relations here were derived automatically, often by joining two papers through a shared chemical. They need not mean that one gene acts on the other.

SOX11 has its expression controlled by NOG [PMID 27188386].
SOX11 is affected by 17beta-estradiol [PMID 17404688]; 2-methylcholine [PMID 21179406]; 4,4'-sulfonyldiphenol [PMID 34979203]; 5-aza-2'-deoxycytidine [PMID 23300844]; CD437 [PMID 12958071]; CGP 52608 [PMID 28238834]; Resveratrol [PMID 23557933]; aflatoxin B1 [PMID 27153756]; aristolochic acid A [PMID 33212167]; arsenite(3-) [PMID 23974009]; benzo[a]pyrene [PMID 27901495]; benzo[a]pyrene diol epoxide I [PMID 20382639]; camptothecin [PMID 30720231]; cisplatin [PMID 23300844]; dorsomorphin [PMID 27188386]; entinostat [PMID 26272509, 27188386]; hydroquinone [PMID 31256213]; panobinostat [PMID 26272509, 27188386]; phenylmercury acetate [PMID 26272509, 27188386]; progesterone [PMID 17404688]; temozolomide [PMID 31758290]; trichostatin A [PMID 24935251, 26272509, 27188386]; valproic acid [PMID 17963808, 23179753, 24383497, 24849673, 24935251, 25192806 and 5 more]; vorinostat [PMID 27188386].
SOX11 is in a complex with RORA.